1-16:0-2-18:3-phosphatidylethanolamine (cpd25137) in ModelSEED biochemistry

formula C39H72NO8P, charge 0, mass 713.0; SMILES CC/C=C\C/C=C\C/C=C\CCCCCCCC(=O)O[C@H](COC(=O)CCCCCCCCCCCCCCC)COP(=O)([O-])OCC[NH3+]; InChIKey QONZHKTZKTUIMU-WSQRTPJYSA-N

Synonyms: 1-hexadecanoyl-2-(9Z,12Z,15Z-octadecatrienoyl)-sn-glycero-3-phosphoethanolamine; 16:0-18:3-PE; phosphatidylethanolamine (1-16:0-2-18:3)

MetaCyc CPD-8286

Formed in:
- H2O [inside] + ATP [inside] + 1-16:0-2-18:3-phosphatidylethanolamine [inside] => ADP [inside] + Phosphate [inside] + H+ [inside] + 1-16:0-2-18:3-phosphatidylethanolamine [outside] (rxn18245, EC 3.6.3.1)
- H+ + 1-16:0-2-18:3-phosphatidylserine => CO2 + 1-16:0-2-18:3-phosphatidylethanolamine (rxn36962, EC 4.1.1.65)
Consumed in:
- L-Serine + 1-16:0-2-18:3-phosphatidylethanolamine <=> Aminoethanol + 1-16:0-2-18:3-phosphatidylserine (rxn23679, EC 2.7.8.29)